EC 3.2.1.4: cellulase (BRENDA) (part 11 of 49)
Reaction: endohydrolysis of (1->4)-beta-D-glucosidic linkages in cellulose, lichenin and cereal beta-D-glucans

Substrates and products (continued):
- cellotetraose + H2O -> 2 cellobiose (product: predominant product); Robillarda sp., Robillarda sp. Y-20 [Yoshigi 1988]
- cellotetraose + H2O -> ?; Clostridium cellulovorans, Xylella fastidiosa, Thermobifida fusca, Coptotermes formosanus [Arai 2006, Wulff 2006, Li 2008a, Zhang 2009]
- cellotetraose + H2O -> ? (the enzyme hydrolyzes cellotetraose, cellopentaose, and cellohexaose at comparable rates); Thermochaetoides thermophila [Ganju 1990]
- cellotetraose + H2O -> cellotriose + cellobiose + D-glucose; Euphausia pacifica [Tsuji 2012]
- cellotetraose + H2O -> D-glucose + cellobiose + cellotriose; Gloeophyllum trabeum [Berto 2019]
- cellotetraose -> cellopentaose + cellohexaose (transfer reaction); Robillarda sp., Robillarda sp. Y-20 [Yoshigi 1988]
- cellotetraosyl sorbitol + H2O -> ? (cellulase A, B, and C); Pseudomonas fluorescens [Yamane 1970]
- cellotriose + 2 H2O -> 3 D-glucose; uncultured bacterium [Zhou 2016]
- cellotriose + H2O -> ?; Thermobifida fusca, Coptotermes formosanus [Li 2008a, Zhang 2009]
- cellotriose + H2O -> D-glucose + cellobiose; Bacillus sp. (in: Bacteria), Bacillus sp. (in: Bacteria) No. 1139, Bacillus sp. (in: Bacteria) N-4, Pisum sativum, Aspergillus niger, Trichoderma viride, Gloeophyllum trabeum [Robson 1989, MacLachlan 1988, Yoshigi 1988, Okada 1975b, Okada 1976, Berto 2019]
- cellotriose + H2O -> D-glucose + cellobiose (cellulase C); Pseudomonas fluorescens [Yamane 1970]
- cellotriose + H2O -> D-glucose + cellobiose (effectively hydrolyzed by endoglucanase E1, limited hydrolysis by endoglucanase E2); Thermobifida fusca [Robson 1989]
- cellotriose + H2O -> D-glucose + cellobiose (enzyme form EGC); Acetivibrio thermocellus [Robson 1989]
- cellotriose + H2O -> D-glucose + cellobiose (hydrolyzed by endo-beta-1,4-glucanase component YEG2, no hydrolysis with endo-beta-1,4-glucanase component YEG1; product: + glucose); Reticulitermes speratus [Watanabe 1997]
- cellotriose + H2O -> D-glucose + cellobiose (hydrolyzed by endoglucanase E1, no activity with endoglucanase E2; product: + glucose, endoglucanase E1); Thermobifida fusca [Wilson 1988]
- cellotriose + H2O -> D-glucose + cellobiose (negligibly hydrolyzed); Ruminococcus albus [Watanabe 1992]
- cellotriose + H2O -> D-glucose + cellobiose (no activity); Ruminiclostridium josui [Fujino 1989]
- cellotriose + H2O -> D-glucose + cellobiose (no hydrolysis); Acetivibrio thermocellus [Romaniec 1992]
- cellotriose + H2O -> D-glucose + cellobiose (no reaction); Ruminiclostridium josui, Niallia circulans, Niallia circulans F-2 [Fujino 1989, Fujino 1991, Kim 1995]
- cellotriose + H2O -> D-glucose + cellobiose (product: + glucose); Aspergillus niger, Irpex lacteus [Okada 1985, Kanda 1976]
- cellotriose + H2O -> D-glucose + cellobiose (product: a mixture of glucose, 5.5%, cellobiose, 55%, cellotriose, 34%, and traces of cellotetraose); Bacillus sp. (in: Bacteria), Bacillus sp. (in: Bacteria) No. 1139 [Fukumori 1985]
- cellotriose + H2O -> D-glucose + cellobiose (product: predominant product); Robillarda sp., Robillarda sp. Y-20 [Yoshigi 1988]
- cellotriose + H2O -> D-glucose + cellobiose (slightly degraded); uncultured microorganism [Feng 2007]
- cellotriose -> cellopentaose + cellotetraose (transfer reaction); Robillarda sp., Robillarda sp. Y-20 [Yoshigi 1988]
- cellotrioside + H2O -> ? (7.4% of the activity with barley beta-glucan); Orpinomyces joyonii [Ye 2001]
- cellulose + H2O -> ?; Acetivibrio cellulolyticus, Phaseolus vulgaris, Aspergillus niger, Trichoderma reesei, Sporotrichum pulverulentum, Streptomyces rochei, Streptomyces rochei A2, Komagataeibacter xylinus, Catharanthus roseus, Bacillus pumilus, Clonostachys rosea, Trichoderma koningii, Trichocladium griseum, Fusarium solani-melongenae, Trichoderma citrinoviride, Bacillus subtilis, Bacillus subtilis BME-15, Bacillus subtilis JA18, Corbicula japonica, Melanocarpus albomyces, Populus alba, Pyrococcus horikoshii, Pyrococcus horikoshii DSM 12428, Saccharolobus solfataricus, Haloarcula sp., Haloarcula sp. G10, Nilaparvata lugens [Robson 1989, Durbin 1988, Lachke 1988, Wood 1988b, Irdani 1996, MacKenzie 1982, Koo 1998, Sanwal 1999, Lima 2005, Gruno 2004, Sandgren 2005, Lin 2009, Wang 2009a, Sakamoto 2008, Szijarto 2008, Hartati 2008, Yang 2012, Girfoglio 2012, Nakahira 2013, Li 2013a, Ji 2017]
- cellulose + H2O -> ? (Avicel or coastal Bermuda grass); Orpinomyces sp. PC-2 [Ljungdahl 2008]
- cellulose + H2O -> ? (Walseth cellulose); Athelia rolfsii, Talaromyces funiculosus [Lachke 1988]
- cellulose + H2O -> ? (Walseth cellulose shows 1.1% of the activity with carboxymethylcellulose); Acetivibrio thermocellus [Joliff 1986]
- cellulose + H2O -> ? (Walseth cellulose; product: mainly glucose, cellobiose and traces of cellotriose); Talaromyces funiculosus [Sahasrabudhe 1987]
- cellulose + H2O -> ? (Walseth cellulose; product: products from Walseth cellulose: glucose + cellobiose + cellotriose + cellotetraose); Irpex lacteus [Kanda 1976]
- cellulose + H2O -> ? (acid-swollen); Trichoderma viride, Trichoderma koningii, Aspergillus aculeatus, Acetivibrio thermocellus, Ruminococcus albus, Thermobifida fusca, Ruminococcus albus F40, Rasamsonia emersonii, Rasamsonia emersonii CBS 814.70, Thermothelomyces heterothallicus, Talaromyces funiculosus, Sporotrichum pulverulentum, Dolabella auricularia, Populus x canadensis, Aspergillus niger, Aspergillus niger IFO31125 [Voragen 1988, Wood 1988a, Murao 1988, Mori 1992, Robson 1989, Coughlan 1988b, Canevascini 1988, Anzai 1984, Wood 1978, Ohmiya 1995, Akiba 1995]
- cellulose + H2O -> ? (acid-swollen; product: large amounts of cellotriose and a small amount of cellotetraose); Ruminococcus albus [Wood 1988c]
- cellulose + H2O -> ? (acid-swollen; product: major end product are cellobiose and cellotriose, endoglucanase Z); Dickeya chrysanthemi [Robson 1989]
- cellulose + H2O -> ? (activity is evaluated on 13 insoluble celluloses characterized for crystallinity and crystal width (by X-ray diffraction), wet porosity (by thermoporometry), and particle size (by light scattering). Looser crystalline packing increases the lengths of released cello-oligomers as well as the maximum endoglucanase specific activity (kcat)); Pyrococcus furiosus [Bragatto 2012]
- cellulose + H2O -> ? (amorphous cellulose); Trichoderma viride, Trichoderma koningii [Wood 1988b]
- cellulose + H2O -> ? (amorphous cellulose (relative activity 15.2%), filter paper (shows poor growth and enzyme production, relative activity 3.1%), cotton wool (relative activity 4.3%)); Bacillus sp. (in: Bacteria), Bacillus sp. (in: Bacteria) CTP-09 [Saleem 2008]
- cellulose + H2O -> ? (amorphous cellulose and ball-milled cellulose); Prevotella ruminicola [Maglione 1992]
- cellulose + H2O -> ? (amorphous cellulose; product: endoglucanase E1 produces mainly cellobiose and a trace of glucose, endoglucanase E2 produces mainly cellotriose and higher oligomers with some cellobiose and a trace of glucose); Thermobifida fusca [Wilson 1988]
- cellulose + H2O -> ? (crystalline and amorphous cellulose); Melanocarpus albomyces [Szijarto 2008]
- cellulose + H2O -> ? (endoglucanase E1 exhibits higher activity); Thermobifida fusca [Robson 1989]
- cellulose + H2O -> ? (endoglucanase I shows very low activity with acid-swollen cellulose); Acetivibrio thermocellus [Ng 1988]
- cellulose + H2O -> ? (enzyme form EGA and EGD); Acetivibrio thermocellus [Robson 1989]
- cellulose + H2O -> ? (filter paper, 18% activity compared to carboxymethyl cellulose); Rhodococcus sp. [Zeng 2018]
- cellulose + H2O -> ? (hydrolysis of Solka floc, Avicel, CMC, waste paper, and waste wood refiner); Talaromyces pinophilus [Prasetyo 2010]
- cellulose + H2O -> ? (little ability to hydrolyze ordered cellulose); Acetivibrio thermocellus [Romaniec 1992]
- cellulose + H2O -> ? (maximal activity soluble cellulosic substrate (CMC-Na salt), indicating that the crude enzyme has endoglucanase activity); Haloarcula sp., Haloarcula sp. LLSG7 [Li 2013b]
- cellulose + H2O -> ? (no degradation of crystalline cellulose); Trichoderma reesei, Trichoderma reesei QM6a [Schuelein 1988]
- cellulose + H2O -> ? (no hydrolysis of native cellulose); Sporocytophaga myxococcoides [Goksoyr 1980]
- cellulose + H2O -> ? (partial degradation of native cellulose); Thermoascus aurantiacus [Shepherd 1988]
- cellulose + H2O -> ? (pretreatment of cellulose with ionic liquids such as 1-butyl-3-methylimidazolium chloride, 1-methylimidazolium chloride, and tris-(2-hydroxyethyl)-methylammonium methylsulfate results in more rapid conversion to glucose than hydrolysis with cellulose that is not pretreated); Aspergillus niger [Bose 2011]
- cellulose + H2O -> ? (product: crystalline cellulose is hydrolyzed to glucose and cellobiose); Reticulitermes speratus [Watanabe 1997]
- cellulose + H2O -> ? (swollen cellulose; product: a mixture of cellooligosaccharides); Fibrobacter succinogenes, Fibrobacter succinogenes S85 [Iyo 1996]
- cellulose + H2O -> ? (the catalytic domains of Cel6A, Cel6B, Cel48A, Cel5A, and Cel9A only show very weak binding to bacterial cellulose); Thermobifida fusca [Li 2008a]
- cellulose + H2O -> ? (the family 1 carbohydrate-binding module, CBM, mediates the interaction between enzyme and crystalline cellulose surface via residues Y5, Q7, N29, and Y32, thus CBM is responsible for anchoring the enzyme at discrete points along a cellulose chain to aid in both recognizing cellulose chain ends for initial attachment to cellulose as well as aid in enzymatic catalysis by diffusing between stable wells on a length scale commensurate with the catalytic, processive cycle of Cel7A during cellulose hydrolysis, molecular-level mechanisms of recognition and interaction, overview); Trichoderma reesei [Beckham 2010]
- cellulose + H2O -> cellobiose + ? (the substrate position is fixed by the alignment of one cellobiose unit between the two aromatic amino acid residues at subsites +1 and +2. During the enzyme reaction, the glucose structure of cellulose substrates is distorted at subsite -1, and the beta-1,4-glucoside bond between glucose moieties is twisted between subsites -1 and +1. Subsite -2 specifically recognizes the glucose residue, but recognition by subsites +1 and +2 is loose during the enzyme reaction. Analysis of the enzyme-substrate structure suggests that an incoming water molecule, essential for hydrolysis during the retention process, might be introduced to the cleavage position after the cellobiose product at subsites +1 and +2 is released from the active site); Pyrococcus horikoshii, Pyrococcus horikoshii OT-3 [Kim 2011b]
- cellulose + H2O -> cellobiose + cellotriose + cellotetraose + cellopentaose; Thermochaetoides thermophila [Ganju 1990]
- cellulose + H2O -> cellobiose + glucose; Trichoderma reesei [Tebeka 2009]
- cellulose + H2O -> D-glucose + ?; Fervidobacterium nodosum Rt17-B1, Trichoderma reesei [Zheng 2009, Bommarius 2008]
- cellulose + H2O -> D-glucose + ? (at 90°C, pH 4 by an enzyme mix consisting of SSO1354 and additional glycosyl hydrolases); Saccharolobus solfataricus [Maurelli 2008]
- cellulose + H2O -> D-glucose + ? (enzyme FnCel5A catalyzes the hydrolysis of cellulose to glucose); Fervidobacterium nodosum, Fervidobacterium nodosum ATCC 35602, Fervidobacterium nodosum DSM 5306 [Mohammad 2019]
- cellulose + H2O -> D-glucose + ? (product: enzyme is able to degrade crystalline cellulose to glucose); Caldicellulosiruptor saccharolyticus [Saul 1990]
- cellulose + H2O enzyme is involved in degradation of cellulose; products: cellooligosaccharide; Sporotrichum pulverulentum [Eriksson 1988]
- cellulose from Smallanthus sonchifolius -> D-glucose + ?; Trichoderma reesei [Balsan 2012]
- cellulose from yam -> D-glucose + ?; Trichoderma reesei [Balsan 2012]
- chitotetraose + H2O -> ?; Thermobifida fusca [Li 2008a]
- chitotriose + H2O -> ?; Thermobifida fusca [Li 2008a]
- CM cellulose + H2O -> ?; Cryptococcus sp. S-2 [Thongekkaew 2008]
- corn stover + H2O -> ?; Gracilibacillus sp. [Yu 2015]
- cotton + H2O -> ?; Gloeophyllum trabeum, Thermothelomyces thermophilus [Berto 2019]
- cotton straw + H2O -> ?; Gracilibacillus sp. [Yu 2015]
- crystalline cellulase + H2O -> ?; Pyrococcus horikoshii [Kim 2007]
- crystalline cellulose + H2O -> ?; Pyrococcus horikoshii [Kang 2007a]
- crystalline cellulose -> ?; Pyrococcus horikoshii [Kashima 2005]
- curdlan + H2O -> ? (activity is 26% compared to activity with carboxymethyl-cellulose); Saccharolobus solfataricus [Girfoglio 2012]
- debranched arabinan -> ? (activity is 25% compared to activity with carboxymethyl-cellulose); Saccharolobus solfataricus [Girfoglio 2012]
- dextran + H2O -> ?; Talaromyces funiculosus [Sahasrabudhe 1987]
- filter paper + H2O -> ?; Trichoderma reesei, Trichoderma reesei NS 50013, Bacillus pumilus, Bacillus pumilus S124A, Paenibacillus barcinonensis, Paenibacillus barcinonensis MG7, Trichoderma reesei QM6a, Neurospora crassa, Aspergillus versicolor, Sporotrichum pulverulentum, Aspergillus wentii, Mycothermus thermophilus, Thermothelomyces thermophilus, Humicola insolens, Thermochaetoides thermophila, Thermochaetoides thermophila CT2, Nilaparvata lugens [Balsan 2012, Balasubramanian 2014, Asha 2012, Zhang 2014a, Kadowaki 2015, Kvesitadze 1986, Meleiro 2017, Margaritis 1981, Arifoglu 2000, Li 2003b, Ji 2017]
- filter paper + H2O -> ? (4% of the activity with carboxymethyl-cellulose. CBH6A and EgGH45, synergic effect, showing the highest efficiency in the ratio at 80:20); Phialophora sp. CGMCC 3328 [Zhao 2012]
- filter paper + H2O -> ? (7.6% of the activity with carboxymethyl cellulose); bacterium enrichment culture [Wang 2015]
- filter paper + H2O -> ? (7.6% of the activtiy with carboxymethyl cellulose); bacterium enrichment culture [Wang 2015]
- filter paper + H2O -> ? (8% of the activity with carboxymethyl-cellulose. CBH6A and EgGH45, synergic effect, showing the highest efficiency in the ratio at 80:20); Phialophora sp. CGMCC 3328 [Zhao 2012]
- filter paper + H2O -> ? (8.4% of the activity with carboxymethyl cellulose); Bacillus subtilis, Bacillus subtilis LFS3 [Rawat 2012]
- filter paper + H2O -> ? (best substrate of isoforms cellulase II and III); Thermoascus aurantiacus [Shepherd 1981]
- filter paper + H2O -> ? (product: 18% of the activity with carboxymethyl cellulose); Aspergillus niger [Rawat 2015]
- filter paper + H2O -> ? (qualitative filter paper-grade 1); Bacillus licheniformis, Bacillus licheniformis NCIMB 9375, Bacillus licheniformis Gibson 46, Bacillus licheniformis JCM 2505, Bacillus licheniformis NRRL NRS-1264, Bacillus licheniformis NBRC 12200, Bacillus licheniformis ATCC 14580, Bacillus licheniformis DSM 13 [de Araujo 2019]
- filter paper + H2O -> cellobiose + ?; Thermothelomyces thermophilus [Bala 2016]
- filter paper + H2O -> cellotriose + cellobiose + D-glucose (poor substrate; product: major products); Euphausia pacifica [Tsuji 2012]
- glucan + H2O -> ? (barley beta-glucan); Fibrobacter succinogenes, Fibrobacter succinogenes S85, Pisum sativum [Forano 1994, MacLachlan 1988, Iyo 1996, Malburg 1997]
- glucan + H2O -> ? (catalytic domain of endoglucanase G); Fibrobacter succinogenes, Fibrobacter succinogenes S85 [Iyo 1996]
- glucan + H2O -> ? (yeast glucan); Thermoascus aurantiacus [Shepherd 1988]

References:
[Voragen 1988] Voragen, A.G.J.; Beldman, G.; Rombouts, F.M. Cellulases of a mutant strain of Trichoderma viride QM 9414 (1988), Methods Enzymol., 160, 243-251.
[Wood 1988a] Wood, T.M. Cellulase of Trichoderma koningii (1988), Methods Enzymol., 160, 221-233.
[Murao 1988] Murao, S.; Sakamoto, R.; Arai, M. Cellulases of Aspergillus aculeatus (1988), Methods Enzymol., 160, 274-299.
[Shepherd 1988] Shepherd, M.G.; Cole, A.L.; Tong, C.C. Cellulases from Thermoascus aurantiacus (1988), Methods Enzymol., 160, 300-307.
[Mori 1992] Mori, Y. Purification and characterization of an endoglucanase from the cellulosomes (multicomponent cellulase complexes) of Clostridium thermocellum (1992), Biosci. Biotechnol. Biochem., 56, 1198-1203.
[Forano 1994] Forano, E.; Broussolle, V.; Gaudet, G.; Bryant, J.A. Molecular cloning, expression, and characterization of a new endoglucanase gene from Fibrobacter succinogenes S85 (1994), Curr. Microbiol., 28, 7-14.
[Robson 1989] Robson, L.M.; Chambliss, G.H. Cellulases of bacterial origin (1989), Enzyme Microb. Technol., 11, 626-644.
[Fujino 1989] Fujino, T.; Sukhumavasi, J.; Sasaki, T.; Ohmiya, K.; Shimizu, S. Purification and properties of an endo-1,4-beta-glucanase from Clostridium josui (1989), J. Bacteriol., 171, 4076-4079.
[MacLachlan 1988] MacLachlan, G. beta-Glucanases from Pisum sativum (1988), Methods Enzymol., 160, 382-391.
[Fujino 1991] Fujino, T.; Ohmiya, K. Cloning of the celB gene encoding endo-1,4-beta-glucanase-2 from Clostridium josui in Escherichia coli and the properties of the translated product (1991), J. Ferment. Bioeng., 72, 422-425.
[Schuelein 1988] Schuelein, M. Cellulases of Trichoderma reesei (1988), Methods Enzymol., 160, 234-242.
[Eriksson 1988] Eriksson, K.E.; Pettersson, B. endo-1,4-beta-Glucanases of Sporotrichum pulverulentum (1988), Methods Enzymol., 160, 368-376.
[Wilson 1988] Wilson, D.B. Cellulases of Thermomonospora fusca (1988), Methods Enzymol., 160, 314-323.
[Coughlan 1988b] Coughlan, M.P.; Moloney, A.P. Isolation of 1,4-beta-D-glucan 4-glucanohydrolase of Talaromyces emersonii (1988), Methods Enzymol., 160, 363-368.
[Ng 1988] Ng, T.K.; Zeikus, J.G. Endoglucanase from Clostridium thermocellum (1988), Methods Enzymol., 160, 351-355.
[Durbin 1988] Durbin, M.L.; Lewis, L.N. Cellulases in Phaseolus vulgaris (1988), Methods Enzymol., 160, 342-351.
[Lachke 1988] Lachke, A.H.; Deshpande, M.V. Sclerotium rolfsii: status in cellulase research (1988), FEMS Microbiol. Rev., 54, 177-194.
[Canevascini 1988] Canevascini, G. Cellulase assay based on cellobiose dehydrogenase (1988), Methods Enzymol., 160, 112-116.
[Wood 1988b] Wood, T.M.; Bhat, K.M. Methods for measuring cellulase activities (1988), Methods Enzymol., 160, 87-112.
[Wood 1988c] Wood, T.M. Cellulase of Ruminococcus albus (1988), Methods Enzymol., 160, 216-221.
[Irdani 1996] Irdani, T.; Perito, B.; Mastromei, G. Characterization of a Streptomyces rochei endoglucanase (1996), Ann. N. Y. Acad. Sci., 782, 173-181.
[Yoshigi 1988] Yoshigi, N.; Taniguchi, H.; Sasaki, T. Purification and properties of a new endo-cellulase from Robillarda sp. Y-20 (1988), Agric. Biol. Chem., 52, 1389-1396.
[Sahasrabudhe 1987] Sahasrabudhe, N.A.; Lachke, A.H.; Ranjekar, P.K. Characterization of the purified multifunctional cellulase component of Penicillium funiculosum (1987), Biotechnol. Lett., 9, 881-886.
[Joliff 1986] Joliff, G.; Beguin, P.; Juy, M.; Millet, J.; Ryter, A.; Poljak, R.; Aubert, J.P. Isolation, crystallization and properties of a new cellulase of Clostridium thermocellum overproduced in Escherichia coli (1986), Bio/Technology, 4, 896-900.
[Iyo 1996] Iyo, A.H.; Forsberg, C.W. Endoglucanase from Fibrobacter succinogenes S85 belongs to a class of enzymes characterized by a basic C-terminal domain (1996), Can. J. Microbiol., 42, 934-943.
[Okada 1985] Okada, G. Purification and properties of a cellulase from Aspergillus niger (1985), Agric. Biol. Chem., 49, 1257-1265.
[Fukumori 1985] Fukumori, F.; Kudo, T.; Horikoshi, K. Purification and properties of a cellulase from alkalophilic Bacillus sp. No. 1139 (1985), J. Gen. Microbiol., 131, 3339-3345.
[Anzai 1984] Anzai, H.; Nisizawa, K.; Matsuda, K. Purification and characterization of a cellulase from Dolabella auricularia (1984), J. Biochem., 96, 1381-1390.
[MacKenzie 1982] MacKenzie, C.R.; Bilous, D. Location and kinetic properties of the cellulase system of Acetivibrio cellulolyticus (1982), Can. J. Microbiol., 28, 1158-1164.
[Goksoyr 1980] Goksoyr, J.; Eriksen, J. Cellulases (1980), Econ. Microbiol., 5, 283-330.
[Wood 1978] Wood, T.M.; McCrae, S.I. The cellulase of Trichoderma koningii. Purification and properties of some endoglucanase components with special reference to their action on cellulose when acting alone and in synergism with the cellobiohydrolase (1978), Biochem. J., 171, 61-72.
[Okada 1975b] Okada, G.; Nisizawa, K. Enzymatic studies on a cellulase system of Trichoderma viride. III. Transglycosylation properties of two cellulase components of random type (1975), J. Biochem., 78, 297-306.
[Okada 1976] Okada, G. Enzymatic studies on a cellulase system of Trichoderma viride. IV. Purification and properties of a less-random type cellulase (1976), J. Biochem., 80, 913-922.
[Kanda 1976] Kanda, T.; Wakabayashi, K.; Nisizawa, K. Purification and properties of an endo-cellulase of avicelase type from Irpex lacteus (Polyporus tulipiferae) (1976), J. Biochem., 79, 977-988.
[Yamane 1970] Yamane, K.; Suzuki, H.; Nisizawa, K. Purification and properties of extracellular and cell-bound cellulase components of Pseudomonas fluorescens var. cellulosa (1970), J. Biochem., 67, 19-35.
[Maglione 1992] Maglione, G.; Matsushita, O.; Russell, J.B.; Wilson, D.B. Properties of a genetically reconstructed Prevotella ruminicola endoglucanase (1992), Appl. Environ. Microbiol., 58, 3593-3597.
[Koo 1998] Koo, H.M.; Song, S.H.; Pyun, Y.R.; Kim, Y.S. Expression and characterization of CMCax having beta-1,4-endoglucanase activity fom Acetobacter xylinum (1998), J. Biochem. Mol. Biol., 31, 53-57.
[Watanabe 1992] Watanabe, Y.; Moriyama, R.; Matsuda, T.; Shimizu, S.; Ohmiya, K. Purification and properties of the endo-1,4-beta-glucanase III from Ruminococcus albus (1992), J. Ferment. Bioeng., 73, 54-57.
[Kim 1995] Kim, C.H. Characterization and substrate specificity of an endo-beta-1,4-D-glucanase I (avicelase I) from an extracellular multienzyme complex of Bacillus circulans (1995), Appl. Environ. Microbiol., 61, 959-965.
[Ohmiya 1995] Ohmiya, Y.; Takeda, T.; Nakamura, S.; Sakai, F.; Hayashi, T. Purification and properties of a wall-bound endo-1,4-beta-glucanase from suspension-cultured poplar cells (1995), Plant Cell Physiol., 36, 607-614.
[Malburg 1997] Malburg, S.R.C.; Malburg, L.M.; Liu, T.; Iyo, A.H.; Forsberg, C.W. Catalytic properties of the cellulose-binding endoglucanase F from Fibrobacter succinogenes S85 (1997), Appl. Environ. Microbiol., 63, 2449-2453.
[Sanwal 1999] Sanwal, S.G.G. Purification and characterization of a cellulase from Catharanthus roseus stems (1999), Phytochemistry, 52, 7-13.
[Akiba 1995] Akiba, S.; Kimura, Y.; Yamamoto, K.; Kumagai, H. Purification and characterization of a protease-resistant cellulase from Aspergillus niger (1995), J. Ferment. Bioeng., 79, 125-130.
[Watanabe 1997] Watanabe, H.; Nakamura, M.; Tokuda, G.; Yamaoka, I.; Scrivener, A.M.; Noda, H. Site of secretion and properties of endogenous endo-beta-1,4-glucanase components from Reticulitermes speratus (Kolbe), a Japanese subterranean termite (1997), Insect Biochem. Mol. Biol., 27, 305-313.
[Romaniec 1992] Romaniec, M.P.M.; Fauth, U.; Kobayashi, T.; Huskisson, N.S.; Barker, P.J.; Demain, A.L. Purification and characterization of a new endoglucanase from Clostridium thermocellum (1992), Biochem. J., 283, 69-73.
[Ye 2001] Ye, X.Y.; Ng, T.B.; Cheng, K.J. Purification and characterization of a cellulase from the ruminal fungus Orpinomyces joyonii cloned in Escherichia coli (2001), Int. J. Biochem. Cell Biol., 33, 87-94.
[Lima 2005] Lima, A.O.; Quecine, M.C.; Fungaro, M.H.; Andreote, F.D.; Maccheroni, W.; Araujo, W.L.; Silva-Filho, M.C.; Pizzirani-Kleiner, A.A.; Azevedo, J.L. Molecular characterization of a beta-1,4-endoglucanase from an endophytic Bacillus pumilus strain (2005), Appl. Microbiol. Biotechnol., 68, 57-65.
[Gruno 2004] Gruno, M.; Vaeljamaee, P.; Pettersson, G.; Johansson, G. Inhibition of the Trichoderma reesei cellulases by cellobiose is strongly dependent on the nature of the substrate (2004), Biotechnol. Bioeng., 86, 503-511.
[Kashima 2005] Kashima, Y.; Mori, K.; Fukada, H.; Ishikawa, K. Analysis of the function of a hyperthermophilic endoglucanase from Pyrococcus horikoshii that hydrolyzes crystalline cellulose (2005), Extremophiles, 9, 37-43.
[Sandgren 2005] Sandgren, M.; Stahlberg, J.; Mitchinson, C. Structural and biochemical studies of GH family 12 cellulases: improved thermal stability, and ligand complexes (2005), Prog. Biophys. Mol. Biol., 89, 246-291.
[Arai 2006] Arai, T.; Kosugi, A.; Chan, H.; Koukiekolo, R.; Yukawa, H.; Inui, M.; Doi, R.H. Properties of cellulosomal family 9 cellulases from Clostridium cellulovorans (2006), Appl. Microbiol. Biotechnol., 71, 654-660.
[Feng 2007] Feng, Y.; Duan, C.J.; Pang, H.; Mo, X.C.; Wu, C.F.; Yu, Y.; Hu, Y.L.; Wei, J.; Tang, J.L.; Feng, J.X. Cloning and identification of novel cellulase genes from uncultured microorganisms in rabbit cecum and characterization of the expressed cellulases (2007), Appl. Microbiol. Biotechnol., 75, 319-328.
[Kim 2007] Kim, H.W.; Takagi, Y.; Hagihara, Y.; Ishikawa, K. Analysis of the putative substrate binding region of hyperthermophilic endoglucanase from Pyrococcus horikoshii (2007), Biosci. Biotechnol. Biochem., 71, 2585-2587.
[Wulff 2006] Wulff, N.A.; Carrer, H.; Pascholati, S.F. Expression and purification of cellulase Xf818 from Xylella fastidiosa in Escherichia coli (2006), Curr. Microbiol., 53, 198-203.
[Kang 2007a] Kang, H.J.; Uegaki, K.; Fukada, H.; Ishikawa, K. Improvement of the enzymatic activity of the hyperthermophilic cellulase from Pyrococcus horikoshii (2007), Extremophiles, 11, 251-256.
[Zheng 2009] Zheng, B.; Yang, W.; Wang, Y.; Feng, Y.; Lou, Z. Crystallization and preliminary crystallographic analysis of thermophilic cellulase from Fervidobacterium nodosum Rt17-B1 (2009), Acta Crystallogr. Sect. F, 65, 219-222.
[Ljungdahl 2008] Ljungdahl, L.G. The cellulase/hemicellulase system of the anaerobic fungus Orpinomyces PC-2 and aspects of its applied use (2008), Ann. N. Y. Acad. Sci., 1125, 308-321.
[Lin 2009] Lin, L.; Meng, X.; Liu, P.; Hong, Y.; Wu, G.; Huang, X.; Li, C.; Dong, J.; Xiao, L.; Liu, Z. Improved catalytic efficiency of endo-beta-1,4-glucanase from Bacillus subtilis BME-15 by directed evolution (2009), Appl. Microbiol. Biotechnol., 82, 671-679.
[Wang 2009a] Wang, Y.; Yuan, H.; Wang, J.; Yu, Z. Truncation of the cellulose binding domain improved thermal stability of endo-beta-1,4-glucanase from Bacillus subtilis JA18 (2009), Biores. Technol., 100, 345-349.
[Li 2008a] Li, Y.; Wilson, D.B. Chitin binding by Thermobifida fusca cellulase catalytic domains (2008), Biotechnol. Bioeng., 100, 644-652.
[Sakamoto 2008] Sakamoto, K.; Uji, S.; Kurokawa, T.; Toyohara, H. Immunohistochemical, in situ hybridization and biochemical studies on endogenous cellulase of Corbicula japonica (2008), Comp. Biochem. Physiol. B, 150, 216-221.
[Maurelli 2008] Maurelli, L.; Giovane, A.; Esposito, A.; Moracci, M.; Fiume, I.; Rossi, M.; Morana, A. Evidence that the xylanase activity from Sulfolobus solfataricus Oalpha is encoded by the endoglucanase precursor gene (sso1354) and characterization of the associated cellulase activity (2008), Extremophiles, 12, 689-700.
[Zhang 2009] Zhang, D.; Lax, A.R.; Raina, A.K.; Bland, J.M. Differential cellulolytic activity of native-form and C-terminal tagged-form cellulase derived from coptotermes formosanus and expressed in E. coli (2009), Insect Biochem. Mol. Biol., 39, 516-522.
[Szijarto 2008] Szijarto, N.; Siika-Aho, M.; Tenkanen, M.; Alapuranen, M.; Vehmaanperae, J.; Reczey, K.; Viikari, L. Hydrolysis of amorphous and crystalline cellulose by heterologously produced cellulases of Melanocarpus albomyces (2008), J. Biotechnol., 136, 140-147.
[Tebeka 2009] Tebeka, I.R.; Silva, A.G.; Petri, D.F. Hydrolytic activity of free and immobilized cellulase (2009), Langmuir, 25, 1582-1587.
[Bommarius 2008] Bommarius, A.S.; Katona, A.; Cheben, S.E.; Patel, A.S.; Ragauskas, A.J.; Knudson, K.; Pu, Y. Cellulase kinetics as a function of cellulose pretreatment (2008), Metab. Eng., 10, 370-381.
[Hartati 2008] Hartati, S.; Sudarmonowati, E.; Park, Y.W.; Kaku, T.; Kaida, R.; Baba, K.; Hayashi, T. Overexpression of poplar cellulase accelerates growth and disturbs the closing movements of leaves in sengon (2008), Plant Physiol., 147, 552-561.
[Thongekkaew 2008] Thongekkaew, J.; Ikeda, H.; Masaki, K.; Iefuji, H. An acidic and thermostable carboxymethyl cellulase from the yeast Cryptococcus sp. S-2: purification, characterization and improvement of its recombinant enzyme production by high cell-density fermentation of Pichia pastoris (2008), Protein Expr. Purif., 60, 140-146.
[Saleem 2008] Saleem, M.; Akhtar, M.S.; Yasmin, R.; Zahid, M.; Malik, N.N.; Afzal, M.; Rajoka, M.I. Production, purification and characterization of beta-1,4-endoglucanase from a novel bacterial strain CTP-09 of a Bacillus sp (2008), Protein Pept. Lett., 15, 402-410.
[Prasetyo 2010] Prasetyo, J.; Sumita, S.; Okuda, N.; Park, E.Y. Response of cellulase activity in pH-controlled cultures of the filamentous fungus Acremonium cellulolyticus (2010), Appl. Biochem. Biotechnol., 162, 52-61.
[Beckham 2010] Beckham, G.T.; Matthews, J.F.; Bomble, Y.J.; Bu, L.; Adney, W.S.; Himmel, M.E.; Nimlos, M.R.; Crowley, M.F. Identification of amino acids responsible for processivity in a family 1 carbohydrate-binding module from a fungal cellulase (2010), J. Phys. Chem. B, 114, 1447-1453.
[Bose 2011] Bose, S.; Barnes, C.A.; Petrich, J.W. Enhanced stability and activity of cellulase in an ionic liquid and the effect of pretreatment on cellulose hydrolysis (2011), Biotechnol. Bioeng., 109, 434-443.
[Yang 2012] Yang, T.C.; Legault, S.; Kayiranga, E.A.; Kumaran, J.; Ishikawa, K.; Sung, W.L. The N-terminal beta-sheet of the hyperthermophilic endoglucanase from Pyrococcus horikoshii is critical for thermostability (2012), Appl. Environ. Microbiol., 78, 3059-3067.
[Girfoglio 2012] Girfoglio, M.; Rossi, M.; Cannio, R. Cellulose degradation by Sulfolobus solfataricus requires a cell-anchored endo-beta-1-4-glucanase (2012), J. Bacteriol., 194, 5091-5100.
[Nakahira 2013] Nakahira, Y.; Ishikawa, K.; Tanaka, K.; Tozawa, Y.; Shiina, T. Overproduction of hyperthermostable beta-1,4-endoglucanase from the archaeon Pyrococcus horikoshii by tobacco chloroplast engineering (2013), Biosci. Biotechnol. Biochem., 77, 2140-2143.
[Bragatto 2012] Bragatto, J.; Segato, F.; Cota, J.; Mello, D.B.; Oliveira, M.M.; Buckeridge, M.S.; Squina, F.M.; Driemeier, C. Insights on how the activity of an endoglucanase is affected by physical properties of insoluble celluloses (2012), J. Phys. Chem. B, 116, 6128-6136.
[Li 2013a] Li, X.; Yu, H.Y. Characterization of a halostable endoglucanase with organic solvent-tolerant property from Haloarcula sp. G10 (2013), Int. J. Biol. Macromol., 62, 101-106.
[Li 2013b] Li, X.; Yu, H.Y. Halostable cellulase with organic solvent tolerance from Haloarcula sp. LLSG7 and its application in bioethanol fermentation using agricultural wastes (2013), J. Ind. Microbiol. Biotechnol., 40, 1357-1365.
[Balsan 2012] Balsan, G.; Astolfi, V.; Benazzi, T.; Meireles, M.A.; Maugeri, F.; Di Luccio, M.; Dal Pra, V.; Mossi, A.J.; Treichel, H.; Mazutti, M.A. Characterization of a commercial cellulase for hydrolysis of agroindustrial substrates (2012), Bioprocess Biosyst. Eng., 35, 1229-1237.
[Tsuji 2012] Tsuji, A.; Sato, S.; Kondo, A.; Tominaga, K.; Yuasa, K. Purification and characterization of cellulase from North Pacific krill (Euphausia pacifica). Analysis of cleavage specificity of the enzyme (2012), Comp. Biochem. Physiol. B, 163, 324-333.
[Rawat 2012] Rawat, R.; Tewari, L. Purification and characterization of an acidothermophilic cellulase enzyme produced by Bacillus subtilis strain LFS3 (2012), Extremophiles, 16, 637-644.
[Balasubramanian 2014] Balasubramanian, N.; Simoes, N. Bacillus pumilus S124A carboxymethyl cellulase; a thermo stable enzyme with a wide substrate spectrum utility (2014), Int. J. Biol. Macromol., 67, 132-139.
[Asha 2012] Asha, B.M.; Revathi, M.; Yadav, A.; Sakthivel, N. Purification and characterization of a thermophilic cellulase from a novel cellulolytic strain, Paenibacillus barcinonensis (2012), J. Microbiol. Biotechnol., 22, 1501-1509.
[Saul 1990] Saul, D.J.; Williams, L.C.; Grayling, R.A.; Chamley, L.W.; Love, D.R.; Bergquist, P.L. celB, a gene coding for a bifunctional cellulase from the extreme thermophile "Caldocellum saccharolyticum" (1990), Appl. Environ. Microbiol., 56, 3117-3124.
[Rawat 2015] Rawat, R.; Kumar, S.; Chadha, B.S.; Kumar, D.; Oberoi, H.S. An acidothermophilic functionally active novel GH12 family endoglucanase from Aspergillus niger HO: purification, characterization and molecular interaction studies (2015), Antonie Van Leeuwenhoek, 107, 103-117.
[Yu 2015] Yu, H.; Li, X. Alkali-stable cellulase from a halophilic isolate, Gracilibacillus sp. SK1 and its application in lignocellulosic saccharification for ethanol production (2015), Biomass Bioenergy, 81, 19-25.
[Bala 2016] Bala, A.; Singh, B. Cost-effective production of biotechnologically important hydrolytic enzymes by Sporotrichum thermophile (2016), Bioprocess Biosyst. Eng., 39, 181-191.
[Zhou 2016] Zhou, Y.; Wang, X.; Wei, W.; Xu, J.; Wang, W.; Xie, Z.; Zhang, Z.; Jiang, H.; Wang, Q.; Wei, C. A novel efficient beta-glucanase from a paddy soil microbial metagenome with versatile activities (2016), Biotechnol. Biofuels, 9, 36.
[Wang 2015] Wang, M.; Lai, G.L.; Nie, Y.; Geng, S.; Liu, L.; Zhu, B.; Shi, Z.; Wu, X.L. Synergistic function of four novel thermostable glycoside hydrolases from a long-term enriched thermophilic methanogenic digester (2015), Front. Microbiol., 6, 509.
[Zhang 2014a] Zhang, S.; Wang, Y.; Song, X.; Hong, J.; Zhang, Y.; Yao, L. Improving Trichoderma reesei Cel7B thermostability by targeting the weak spots (2014), J. Chem. Inf. Model., 54, 2826-2833.
[Kadowaki 2015] Kadowaki, M.A.; Camilo, C.M.; Muniz, A.B.; Polikarpov, I. Functional characterization and low-resolution structure of an endoglucanase Cel45A from the filamentous fungus Neurospora crassa OR74A: thermostable enzyme with high activity toward lichenan and beta-glucan (2015), Mol. Biotechnol., 57, 574-588.
[Ganju 1990] Ganju, R. K.; S. K. Murthy; P. J., Vithayathil Purification and functional characteristics of an endocellulase from Chaetomium thermophile var. coprophile (1990), Carbohydr. Res., 197, 245-255.
[Zhao 2012] Zhao, J.; Shi, P.; Li, Z.; Yang, P.; Luo, H., Bai, Y., Wang, Y.; Yao, B. Two neutral thermostable cellulases from Phialophora sp. G5 act synergistically in the hydrolysis of filter paper (2012), Bioresour. Technol., 121, 404-410.
[Kvesitadze 1986] Kvesitadze, G.; Gogilashvili, L.; Svanidze, R.; Buachidze, T.; Chirgadze, L.; Nizharadze, D. Exogenous cellulases of thermophilic micromycetes. II. Thermostability of enzyme preparations (1986), Acta Biotechnol., 6, 361-367 .
[Meleiro 2017] Meleiro, L.; Carli, S.; Fonseca-Maldonado, R.; da Silva Torricillas, M.; Zimbardi, A.; Ward, R.; Jorge, J.; Furriel, R. Overexpression of a cellobiose-glucose-halotolerant endoglucanase from Scytalidium thermophilum (2017), Appl. Biochem. Biotechnol., 185, 316-333.
[Shepherd 1981] Shepherd, M.G.; Tong, C.C.; Cole, A.L. Substrate specificity and mode of action of the cellulases from the thermophilic fungus Thermoascus aurantiacus (1981), Biochem. J., 193, 67-74 .
[Margaritis 1981] Margaritis, A.; Creese, E. Thermal stability characteristics of cellulase enzymes produced by Sporotrichum thermophile (1981), Biotechnol. Lett., 3, 471-476 .
[Arifoglu 2000] Arifoglu, N.; Oegel, Z.B. Avicel-adsorbable endoglucanase production by the thermophilic fungus Scytalidium thermophilum type culture Torula thermophila (2000), Enzyme Microb. Technol., 27, 560-569 .
[Li 2003b] Li, D.; Lu, M.; Li, Y.; Lu, J. Purification and characterization of an endocellulase from the thermophilic fungus Chaetomium thermophilum CT2 (2003), Enzyme Microb. Technol., 33, 932-937 .
[Kim 2011b] Kim, H.; Ishikawa, K. Functional analysis of hyperthermophilic endocellulase from Pyrococcus horikoshii by crystallographic snapshots (2011), Biochem. J., 437, 223-230 .
[Ji 2017] Ji, R.; Ye, W.; Chen, H.; Zeng, J.; Li, H.; Yu, H.; Li, J.; Lou, Y. A salivary endo-beta-1,4-glucanase acts as an effector that enables the brown planthopper to feed on rice (2017), Plant Physiol., 173, 1920-1932 .
[Zeng 2018] Zeng, X.; Xue, D. Increasing of activity and thermostability of cold active butanol-tolerant endoglucanase from a marine Rhodococcus sp. under high concentrations of butanol condition (2018), 3 Biotech, 8, 265 .
[de Araujo 2019] de Araujo, E.A.; de Oliveira Neto, M.; Polikarpov, I. Biochemical characterization and low-resolution SAXS structure of two-domain endoglucanase BlCel9 from Bacillus licheniformis (2019), Appl. Microbiol. Biotechnol., 103, 1275-1287 .
[Berto 2019] Berto, G.L.; Velasco, J.; Tasso Cabos Ribeiro, C.; Zanphorlin, L.M.; Noronha Domingues, M.; Tyago Murakami, M.; Polikarpov, I.; de Oliveira, L.C.; Ferraz, A.; Segato, F. Functional characterization and comparative analysis of two heterologous endoglucanases from diverging subfamilies of glycosyl hydrolase family 45 (2019), Enzyme Microb. Technol., 120, 23-35 .
[Mohammad 2019] Mohammad, S.F.; Feng, Y.; Yang, G. Optimization of cell culture and cell disruption processes to enhance the production of thermophilic cellulase FnCel5A in E.coli using response surface methodology (2019), PLoS ONE, 14, e0210595 .